Reaction: 2 oxidized [2Fe-2S]-[ferredoxin] + [ThiI sulfur-carrier protein]-L-cysteine + a 4-thiouridine in tRNA + diphosphate + AMP = 2 reduced [2Fe-2S]-[ferredoxin] + [ThiI sulfur-carrier protein]-S-sulfanyl-L-cysteine + a uridine in tRNA + ATP
Not balanced or not checked.
Compounds:
- oxidized [2Fe-2S]-[ferredoxin] (MNXM1089881; rheaG:10000)
- [ThiI sulfur-carrier protein]-L-cysteine (MNXM1090630; rheaG:13337)
- a 4-thiouridine in tRNA (MNXM1090633; rheaG:13340)
- diphosphate (MNXM11; chebi:33019), HO7P2, charge -3, SMILES [H]OP(=O)([O-])OP(=O)([O-])[O-]
- AMP (MNXM728294; chebi:456215), C10H12N5O7P, charge -2, SMILES NC1=NC=NC2=C1N=CN2[C@@H]1O[C@H](COP(=O)([O-])[O-])[C@@H](O)[C@H]1O
- reduced [2Fe-2S]-[ferredoxin] (MNXM1089882; rheaG:10001)
- [ThiI sulfur-carrier protein]-S-sulfanyl-L-cysteine (MNXM1090631; rheaG:13338)
- a uridine in tRNA (MNXM1090632; rheaG:13339)
- ATP (MNXM3; chebi:30616), C10H12N5O13P3, charge -4, SMILES NC1=NC=NC2=C1N=CN2[C@@H]1O[C@H](COP(=O)([O-])OP(=O)([O-])OP(=O)([O-])[O-])[C@@H](O)[C@H]1O

The same reaction in each source database:
- Rhea: [ThiI sulfur-carrier protein]-S-sulfanyl-L-cysteine + a uridine in tRNA + 2 reduced [2Fe-2S]-[ferredoxin] + ATP + H(+) = [ThiI sulfur-carrier protein]-L-cysteine + a 4-thiouridine in tRNA + 2 oxidized [2Fe-2S]-[ferredoxin] + AMP + diphosphate

Names: tRNA uracil 4-sulfurtransferase
EC numbers: 2.8.1.4 (tRNA uracil 4-sulfurtransferase)
Source identifiers: Rhea 24176
MetaNetX MNXR166331
